Kinetic measurements of one enzymatic reaction
Rattus norvegicus: glucose 1-dehydrogenase (EC 1.1.1.47), H6pd (D4A7D7). Source: Studies with rat liver glucose dehydrogenase (PMID 14213348).
  - forward direction; tissue liver; rate law Michaelis-Menten; pH 8.2, 22 °C; Km(6-Deoxy-D-glucose) 0.2 M, concentration(6-Deoxy-D-glucose) 0.01 to 0.05 M, Vmax 0.0002667 katal g^-1, concentration(NAD+) 0.000889 M

Reaction: NAD+ + 6-Deoxy-D-glucose <-> NADH + H+ + 6-Deoxy-D-glucono-1,5-lactone (SABIO-RK)